Automatic matches of the figure's words to Homo sapiens gene names (unchecked): SLAMF7, SAT1

Caption: Cysteine biosynthetic pathway of Entamoeba histolytica and human.
Paper: Identification of natural inhibitors of Entamoeba histolytica cysteine synthase from microbial secondary metabolites. Mihoko Mori, et al. Front Microbiol. 2015;6:962. PMC4568418, F1
Pathway figure: Cysteine biosynthetic pathway of Entamoeba histolytica and human
